Calcium threonate Drug Metabolism (SMP0130569, PW132237)

Organism: Homo sapiens
Category: Metabolite Pathway / Metabolic

Proteins
Solute carrier organic anion transporter family member 1B1 (SLCO1B1, Q9Y6L6)

Compounds and other labels in the diagram
Calcium; Liver

Description
Calcium threonate is a drug that is not metabolized by the human body as determined by current research and biotransformer analysis. Calcium threonate passes through the liver and is then excreted from the body mainly through the kidney.

References
PMID 29126136, PMID 10358072, PMID 10601278, PMID 10644574